Regulated entity: THUMPD3-TRM112 methyltransferase complex
Type: complex
Organism: Homo sapiens
Identifier: SIGNOR-C663
Members: TRMT112, THUMPD3

Curated causal relations that act on it:
THUMPD3 (tRNA (guanine(6)-N(2))-methyltransferase THUMP3) is a component of THUMPD3-TRM112 methyltransferase complex (complex).
  Evidence (PMID 34948388; Homo sapiens): Methylation is an essential epigenetic modification mainly catalysed by S-Adenosyl methionine-dependent methyltransferases (MTases). Several MTases require a cofactor for their metabolic stability and enzymatic activity. TRMT112 is a small evolutionary conserved protein that acts as a co-factor and activator for different MTases involved in rRNA, tRNA and protein methylation. Using a SILAC screen, we pulled down seven methyltransferases-N6AMT1, WBSCR22, METTL5, ALKBH8, THUMPD2, THUMPD3 and TRMT11-as interaction partners of TRMT112. We showed that TRMT112 stabilises all seven MTases in cells.

TRMT112 (Multifunctional methyltransferase subunit TRM112-like protein) is a component of THUMPD3-TRM112 methyltransferase complex (complex).
  Evidence (PMID 34948388; Homo sapiens): Methylation is an essential epigenetic modification mainly catalysed by S-Adenosyl methionine-dependent methyltransferases (MTases). Several MTases require a cofactor for their metabolic stability and enzymatic activity. TRMT112 is a small evolutionary conserved protein that acts as a co-factor and activator for different MTases involved in rRNA, tRNA and protein methylation. Using a SILAC screen, we pulled down seven methyltransferases-N6AMT1, WBSCR22, METTL5, ALKBH8, THUMPD2, THUMPD3 and TRMT11-as interaction partners of TRMT112. We showed that TRMT112 stabilises all seven MTases in cells.